Automatic matches of the figure's words to Homo sapiens gene names (unchecked): CTNNB1, GSK3B, APC, MMP7, MYC, CCND1, NEUROD1

Caption: Wnt Pathway: In the presence of Wnt ligands, Dsh blocks the β-catenin destruction complex consisting of Axin, APC, CK1, GSK3β. β-catenin translocates into the nucleus and activates TCF/LEF, that can activate its target genes. Green dashed arrow: inhibitory. Abbreviations: APC: Adenomatous polyposis coli; GSK3β: Glycogen synthase kinase 3β; Dsh: Dishevelled, UPS: ubiquitin proteasome system; MMP7: matrix metalloproteinases; CK1: Casein kinase1; TCF/LEF: T cell factor/lymphoid enhancer-binding factor; Fzl: Frizzled.
Paper: Neurogenic Traditional Chinese Medicine as a Promising Strategy for the Treatment of Alzheimer’s Disease. Sravan Gopalkrishnashetty Sreenivasmurthy, et al. Int J Mol Sci. 2017 Feb;18(2):272. PMC5343808, F2
Pathway figure: Wnt Pathway: In the presence of Wnt ligands, Dsh blocks the Beta-catenin destruction complex consisting of Axin, APC, CK1, GSK3B
